An enzyme

This enzyme is Transferred to 1.14.19.72.
EC 1.14.21.11
Class: Oxidoreductases > Acting on paired donors, with incorporation or reduction of molecular oxygen > With NADH or NADPH as one donor, and the other dehydrogenated

Comment:
  Transferred entry: (-)-pluviatolide synthase. Now EC 1.14.19.72, (-)-pluviatolide synthase

History:
  EC 1.14.21.11 created 2016, deleted 2018
